Cellular and molecular mechanisms by which Tenascin C and X influence fibrosis
Tenascins in fibrotic disorders—from bench to bedside. M Kasprzycka, et al. Cell Adh Migr. 2015 Jan-Apr;9(1-2):83-89. PMC4594616, F1

Cellular and molecular mechanisms by which Tenascin C and X influence fibrosis. Tenascin C participates in maintaining a proinflammatory environment and increases migration of fibroblasts and myofibroblasts. Due to their effects on TGF-β signaling pathway, tenascin C and X influence fibroblast and epithelial cells differentiation into myofibroblasts. Tenascin X modulates mechanical properties of collagen.

Text mining of the figure suggests these Homo sapiens genes: TGFB1, TGFB3, TLR4, TGFB2
